MNXR114511: 2-dehydro-3,6-dideoxy-6-sulfo-D-gluconate (2S)-3-sulfolactaldehyde-lyase (pyruvate-forming)

Reaction: (2S)-3-sulfolactaldehyde + pyruvate = 2-dehydro-3,6-dideoxy-6-sulfo-D-gluconate
Mass and charge balanced.
EC numbers: 4.1.2.58 (2-dehydro-3,6-dideoxy-6-sulfogluconate aldolase)

The same reaction in each source database:
- KEGG R11213 (2-dehydro-3,6-dideoxy-6-sulfo-D-gluconate (2S)-3-sulfolactaldehyde-lyase (pyruvate-forming)): 2-Dehydro-3,6-dideoxy-6-sulfo-D-gluconate <=> (2S)-3-Sulfolactaldehyde + Pyruvate
- MetaCyc RXN-17098: 2-dehydro-3,6-dideoxy-6-sulfo-D-gluconate => (2S)-3-sulfolactaldehyde + pyruvate
- Rhea 47924: 2-dehydro-3,6-dideoxy-6-sulfo-D-gluconate = (2S)-3-sulfolactaldehyde + pyruvate
- ModelSEED rxn40610: 2-dehydro-3,6-dideoxy-6-sulfo-D-gluconate = Pyruvate + (2S)-2-hydroxy-3-oxopropane 1-sulfonate
